MNXR193141: reaction in the MetaNetX namespace

Reaction: CO2 + 2 e(-) = CO + H2O
Not balanced or not checked.
Compounds:
- CO2 (MNXM13; chebi:16526), CO2, charge 0, SMILES O=C=O
- e(-) (MNXM861; chebi:10545)
- CO (MNXM726637; chebi:17245), CO, charge 0, SMILES [C-]#[O+]
- H2O (WATER; mnx:WATER), H2O, charge 0, SMILES [H]O[H]

The same reaction in each source database:
- MetaCyc RXN-21451: CO2 + 2 H+ + 2 E- => carbon monoxide + H2O
